Pathway figure: Myxoid liposarcoma: it's a hippo's world
Paper: Myxoid liposarcoma: it's a hippo's world. Carla Regina, et al. EMBO Mol Med. 2019 May;11(5):e10470. PMC6505570, F1
Text mining of the figure suggests these Homo sapiens genes: MST1, LATS1, LATS2, YAP1, PLK1, FOXM1

Caption: Canonical Hippo signaling involves serine/threonine kinases MST1/2 (which are homologs of Drosophila Hippo) and LATS1/2. The Hippo pathway is “on”, when MST1/2 and LATS1/2 kinases are active, which results in cytoplasmic retention and proteosomal degradation of YAP1 and TAZ. When Hippo signaling is “off”, YAP and TAZ localize to the nucleus and function as transcriptional co‐activators for TEA domain‐containing sequence‐specific and other transcription factors. Hippo signaling is governed by inputs from mechanical cues, plasma membrane proteins, cytoskeletal adapter proteins, and other signaling pathways. The chimeric fusion oncoprotein FUS:DDIT3, present in 90% of MLS, co‐localizes with YAP1 in the nucleus of FUS:DDIT3‐expressing cells, which mediates cell cycle progression, proliferation, evasion of senescence, and less apoptosis.
